Schematic illustrations of a double-negative feedback loop and the ceRNA pathway
Epithelial–mesenchymal transition is regulated at post-transcriptional levels by transforming growth factor-β signaling during tumor progression. Masao Saitoh. Cancer Sci. 2015 May;106(5):481-488. PMC4452147, F3

Schematic illustrations of a double-negative feedback loop and the ceRNA pathway. Expression levels of the key EMT regulators and miRNAs suppress each other. Some of the key EMT regulators function as ceRNAs. δEF1, δ-crystallin/E2-box factor 1; HMGA2, high mobility group AT-hook 2; PTEN, phosphatase and tensin homolog; SIP1, Smad-interacting protein 1; TGF-β, transforming growth factor-β; ZEB1, zinc finger E-box binding homeobox 1.

Text mining of the figure suggests these Homo sapiens genes: ZEB1, PTEN, HMGA2
Text mining of the figure suggests these Mus musculus genes: Zeb1, Pten, Hmga2
